Pathway: urea degradation
Organism: Acinetobacter baylyi (strain ATCC 33305 / BD413 / ADP1)

Class: Nitrogen metabolism

Sub-pathway: CO(2) and NH(3) from urea (urease route)
Step 1 of 1: Urease subunit gamma, gene ureA (ACIAD1089), UniProt Q6FD85, EC 3.5.1.5
  urea + 2 H2O + H(+) = hydrogencarbonate + 2 NH4(+) [RHEA:20557]
  Location: Cytoplasm
  Evidence for the pathway: by sequence model
Step 1 of 1: Urease subunit beta, gene ureB (ACIAD1090), UniProt Q6FD84, EC 3.5.1.5
  urea + 2 H2O + H(+) = hydrogencarbonate + 2 NH4(+) [RHEA:20557]
  Location: Cytoplasm
  Evidence for the pathway: by sequence model
Step 1 of 1: Urease subunit alpha, gene ureC (ACIAD1091), UniProt Q6FD83, EC 3.5.1.5
  urea + 2 H2O + H(+) = hydrogencarbonate + 2 NH4(+) [RHEA:20557]
  Cofactors: Ni cation
  Location: Cytoplasm
  Evidence for the pathway: by sequence model
